Phytochemicals
Bos taurus, Comparative Toxicogenomics Database, MeSH D064209

Phytochemicals results in increased expression of mRNA:
- CASP3, GSR, NOS2 (PMID 34098044)

Phytochemicals results in decreased expression of mRNA:
- BAX, CAT (PMID 34098044)

Phytochemicals affects the expression of mRNA:
- GPX1, SOD2 (PMID 34098044)

Effects on cell and tissue processes:
- Phytochemicals results in increased positive regulation of nitric oxide biosynthetic process, in Oocytes (PMID 34098044)
